An enzyme

Reaction:
ATP + [elongation factor 2] = ADP + [elongation factor 2] phosphate

Substrates:
ATP; [elongation factor 2]

Products:
ADP; [elongation factor 2] phosphate

This enzyme is elongation factor 2 kinase.
EC 2.7.11.20
Class: Transferases > Transferring phosphorus-containing groups > Protein-serine/threonine kinases
Systematic name: ATP:[elongation factor 2] phosphotransferase
Also called: Ca/CaM-kinase III; calmodulin-dependent protein kinase III; CaM kinase III; eEF2 kinase; eEF2K; EF2K; STK19

Comment:
Requires Ca2+ and calmodulin for activity. The enzyme can also be phosphorylated by the catalytic subunit of EC 2.7.11.11, cAMP-dependent protein kinase. Elongation factor 2 is phosphorylated in several cell types in response to various growth factors, hormones and other stimuli that raise intracellular Ca2+ [1,2].

Orthologs:
elongation factor 2 kinase (EEF2K, K08292): human EEF2K

History:
EC 2.7.11.20 created 2005

References:
Mitsui K et al. Purification and characterization of calmodulin-dependent protein kinase III from rabbit reticulocytes and rat pancreas. J Biol Chem 268:13422-33 (1993) PMID:8514778
Hincke MT and Nairn AC. Phosphorylation of elongation factor 2 during Ca(2+)-mediated secretion from rat parotid acini. Biochem J 282 ( Pt 3):877-82 (1992) PMID:1372803
Knebel A et al. A novel method to identify protein kinase substrates: eEF2 kinase is phosphorylated and inhibited by SAPK4/p38delta. EMBO J 20:4360-9 (2001) PMID:11500363
Sans MD et al. Regulation of translation elongation and phosphorylation of eEF2 in rat pancreatic acini. Biochem Biophys Res Commun 319:144-51 (2004) PMID:15158453
Browne GJ et al. Stimulation of the AMP-activated protein kinase leads to activation of eukaryotic elongation factor 2 kinase and to its phosphorylation at a novel site, serine 398. J Biol Chem 279:12220-31 (2004) PMID:14709557
Ryazanov AG. Elongation factor-2 kinase and its newly discovered relatives. FEBS Lett 514:26-9 (2002) PMID:11904175
